SynGO synapse annotation of Btbd8
GO-CAM causal activity model. Organism: Mus musculus.
Rationale: Apache (aka. KIAA1107, gene BTBD8) co-localizes with SYT1/AP2A1/DNM1 and binds specifically to AP2 on clathrin-coated vesicles (Fig. 1-3). Figure 5, S5: Mouse cortical neurons were transduced with a lentiviral vector driving the expression of control shRNA or KIAA1107-knockdown-shRNA at 12 DIV. After 5 days, KIAA1107 became undetectable and transmission electron microscopy revealed a strong reduction in synaptic vesicle density and moderate increased size of endosome-like structures (presumably to compensate for clathrin-mediated endocytosis defects). These ultrastructural effects were rescued by coinfection with EGFP-KIAA1107. Figure 6: "To uncover whether SV recycling is impaired in KIAA1107-KD synapses, we imaged shRNActr- and shRNA#2-infected neurons by electron microscopy upon action potential (AP) firing in the presence of soluble horseradish peroxidase (HRP) to visualize the formation of endocytic intermediates. ... The increased endosomal size observed in silenced synapses both under basal conditions (Figures 5B, S6A, and S6B) and after stimulation (Figure S6C) is compatible with a longer retention of SVs at endosomal level, strongly suggesting an impaired clathrin-mediated SV reformation from endosomal structures." "In summary, these functional data provide strong evidence that KIAA1107 plays an important role both in CME at the plasma membrane and in the reformation of SVs by clathrin coats budding from endosomes. The kinetics of SV reformation, especially under conditions of low-frequency activity when CME is the predominant pathway for SV recycling, is affected by KIAA1107 silencing. Based on these data, we named the KIAA1107 protein APache, for AP2-interacting clathrin-endocytosis protein.". Experimental description: species used in Figure 5: "Mouse cortical neurons were transduced with a lentiviral vector driving the expression of shRNA#2 or shRNActr at 12 DIV." on the protein identifier: "Here, we characterize the highly conserved AP2-interacting clathrin-endocytosis protein APache (NP_001007575.2) and investigate its physiological role in neuronal development and synaptic function." NCBI accession NP_001007575 matches uniprot accession D3YUB6 (gene names Btbd8, Gm16115, Kiaa1107)

Annotated activities:
1. activity of Btbd8 [RNAi, cell-based assay, confocal microscopy, electron microscopy, pharmacological assay: PMID 29262337]
   part of: synaptic vesicle budding from endosome (occurs in cerebral cortex) [PMID 29262337]

Gene products: Btbd8